Organism: Salmonella arizonae (strain ATCC BAA-731 / CDC346-86 / RSK2980)

Member: Uronate isomerase, gene uxaC (SARI_04489), UniProt A9MQL9, EC 5.3.1.12
  D-glucuronate = D-fructuronate [RHEA:13049]
  aldehydo-D-galacturonate = keto-D-tagaturonate [RHEA:27702]
  Evidence for the pathway: by sequence model
Member: Mannonate dehydratase, gene uxuA (SARI_04491), UniProt A9MQM1, EC 4.2.1.8
  D-mannonate = 2-dehydro-3-deoxy-D-gluconate + H2O [RHEA:20097]
  Cofactors: Fe(2+), Mn(2+)
  Function: Catalyzes the dehydration of D-mannonate.
  Evidence for the pathway: by sequence model

Pathway: pentose and glucuronate interconversion (carbohydrate metabolism) in Salmonella arizonae (strain ATCC BAA-731 / CDC346-86 / RSK2980).
